Type: complex
Organism: Homo sapiens

Curated causal relations that act on it:
1. Wnt (protein family: WNT10B, WNT7A, WNT9A, WNT9B, WNT11, WNT1, WNT2, WNT5A, WNT3, WNT3A, WNT4, WNT7B, WNT2B, WNT8B, WNT10A, WNT8A, WNT5B, WNT16, WNT6) up-regulates the activity of [this complex] by binding.
  Evidence (PMID 23209147; Homo sapiens): FZD and LRP5/6 transduce Wnt signal via engaging downstream cytoplasmic components, among which two scaffolding proteins, Dishevelled and Axin, have prominent roles.
2. LRP5 (Low-density lipoprotein receptor-related protein 5) is a component of [this complex].
  Evidence (PMID 27821587; Homo sapiens): Low-density lipoprotein receptor-related proteins 5 and 6 (LRP5/6) are co-receptors for Wnt ligands.
3. LRP6 (Low-density lipoprotein receptor-related protein 6) is a component of [this complex].
  Evidence (PMID 27821587; Homo sapiens): Low-density lipoprotein receptor-related proteins 5 and 6 (LRP5/6) are co-receptors for Wnt ligands.

Regulated entity: LPR5/6
Identifier: SIGNOR-C219
Members: LRP5, LRP6